# DNA transposase THAP9
KEGG ortholog K23209
Symbol: THAP9
EC: 2.7.7.-

Functional classification
* KEGG Orthology (KO) > Brite Hierarchies > Protein families: genetic information processing > Chromosome and associated proteins
* Chromosome and associated proteins > Eukaryotic type > Gene silencing > Transposable elements

Genes in model organisms
* Homo sapiens (human): THAP9

Cross-references
* GO: 0004803

References
* Majumdar S et al. The human THAP9 gene encodes an active P-element DNA transposase. Science 339:446-8 (2013) doi:10.1126/science.1231789
